Receptor: PTPRK
Organism: Homo sapiens
Protein name: Receptor-type tyrosine-protein phosphatase kappa

Ligands in cell-cell communication lists:
- WNT5A (Protein Wnt-5a): listed by CellPhoneDB (via LIANA), CellTalkDB, LIANA consensus, NicheNet v1; predicted; PMID 32103204
- LGALS3 (Galectin-3): listed by Baccin 2019 (via LIANA), NicheNet v1, NicheNet v2; predicted
- PTPRK (Receptor-type tyrosine-protein phosphatase kappa): listed by ConnectomeDB2025, ICELLNET v2, connectomeDB2020; Cell adhesion; plasma membrane ligand; PMID 8264577, 30924770
- BMP7 (Bone morphogenetic protein 7): listed by CellPhoneDB (via LIANA), LIANA consensus
- DSCAM (Cell adhesion molecule DSCAM): listed by Cellinker (via LIANA), NicheNet v2
- DSCAML1 (Cell adhesion molecule DSCAML1): listed by Cellinker (via LIANA), NicheNet v2
- LGALS9 (Galectin-9): listed by CellPhoneDB (via LIANA), LIANA consensus
- AMIGO1 (Amphoterin-induced protein 1): listed by NicheNet v1; predicted
- CDH2 (Cadherin-2): listed by NicheNet v1; predicted
- Glycine: listed by MetaLinksDB; metabolite binding; score 582
- INSL6 (Insulin-like peptide INSL6): listed by Qiao 2014
- PLXNB2 (Plexin-B2): listed by NicheNet v1; predicted
- PTPRM (Receptor-type tyrosine-protein phosphatase mu): listed by NicheNet v1; predicted